O-Antigen nucleotide sugar biosynthesis - Homo sapiens (human)
KEGG pathway hsa00541
Organism: Homo sapiens (human) (Eukaryotes > Animals > Mammals > Primates)
Class: Metabolism > Glycan biosynthesis and metabolism

[CMP-Neu5Ac/Neu5Gc biosynthesis, animals, UDP-GlcNAc => CMP-Neu5Ac => CMP-Neu5Gc (module M00955, complete in this genome)]
1. UDP-N-acetyl-alpha-D-glucosamine => N-Acetyl-D-mannosamine. UDP-N-acetyl-alpha-D-glucosamine + H2O <=> N-Acetyl-D-mannosamine + UDP (R00414, EC 3.2.1.183). Catalysed by bifunctional UDP-N-acetylglucosamine 2-epimerase / N-acetylmannosamine kinase: GNE (10020).
2. N-Acetyl-D-mannosamine => N-Acetyl-D-mannosamine 6-phosphate. ATP + N-Acetyl-D-mannosamine <=> ADP + N-Acetyl-D-mannosamine 6-phosphate (R02705, EC 2.7.1.60). Catalysed by bifunctional UDP-N-acetylglucosamine 2-epimerase / N-acetylmannosamine kinase: GNE.
3. N-Acetyl-D-mannosamine 6-phosphate <=> N-Acetylneuraminate 9-phosphate. N-Acetylneuraminate 9-phosphate + Orthophosphate <=> N-Acetyl-D-mannosamine 6-phosphate + Phosphoenolpyruvate + H2O (R04435, EC 2.5.1.56, 2.5.1.57). Catalysed by sialic acid synthase: NANS (54187).
4. N-Acetylneuraminate 9-phosphate => N-Acetylneuraminate. N-Acetylneuraminate 9-phosphate + H2O <=> N-Acetylneuraminate + Orthophosphate (R01805, EC 3.1.3.29). Catalysed by N-acylneuraminate-9-phosphatase: NANP (140838).
5. N-Acetylneuraminate <=> CMP-N-acetylneuraminate. CTP + N-Acetylneuraminate <=> Diphosphate + CMP-N-acetylneuraminate (R01117, EC 2.7.7.43). Catalysed by N-acylneuraminate cytidylyltransferase: CMAS (55907).
6. CMP-N-acetylneuraminate => CMP-N-glycoloylneuraminate. Reaction R01115. No gene is listed for this step.

[GDP-L-Fuc biosynthesis, GDP-Man => GDP-L-Fuc (module M01016, complete in this genome)]
1. GDP-mannose => GDP-4-dehydro-6-deoxy-D-mannose. GDP-mannose <=> GDP-4-dehydro-6-deoxy-D-mannose + H2O (R00888, EC 4.2.1.47). Catalysed by GDPmannose 4,6-dehydratase: GMDS (2762).
2. GDP-4-dehydro-6-deoxy-D-mannose => GDP-L-fucose. GDP-L-fucose + NADP+ <=> GDP-4-dehydro-6-deoxy-D-mannose + NADPH + H+ (R05692, EC 1.1.1.271). Catalysed by GDP-L-fucose synthase: GFUS (7264).

[Further reactions]
* UDP-glucose => UDP-glucuronate. UDP-glucose + H2O + 2 NAD+ <=> UDP-glucuronate + 2 NADH + 2 H+ (R00286, EC 1.1.1.22). Catalysed by UDPglucose 6-dehydrogenase: UGDH (7358).
* dTDP-glucose => dTDP-4-oxo-6-deoxy-D-glucose. dTDP-glucose <=> dTDP-4-oxo-6-deoxy-D-glucose + H2O (R06513, EC 4.2.1.46). Catalysed by dTDP-glucose 4,6-dehydratase: TGDS (23483).
* D-Mannose 6-phosphate => 3-Deoxy-D-glycero-D-galacto-non-2-ulopyranosonate 9-phosphate. Phosphoenolpyruvate + D-Mannose 6-phosphate + H2O <=> 3-Deoxy-D-glycero-D-galacto-non-2-ulopyranosonate 9-phosphate + Orthophosphate (R11439, EC 2.5.1.132). Catalysed by sialic acid synthase: NANS.
* 3-Deoxy-D-glycero-D-galacto-non-2-ulopyranosonate => CMP-3-deoxy-D-glycero-D-galacto-non-2-ulopyranosonate. CTP + 3-Deoxy-D-glycero-D-galacto-non-2-ulopyranosonate <=> Diphosphate + CMP-3-deoxy-D-glycero-D-galacto-non-2-ulopyranosonate (R11441, EC 2.7.7.92). Catalysed by N-acylneuraminate/3-deoxy-D-glycero-D-galacto-nononate cytidylyltransferase: CMAS.
* D-Mannose 1-phosphate <=> GDP-mannose. GTP + D-Mannose 1-phosphate <=> Diphosphate + GDP-mannose (R00885, EC 2.7.7.13). Catalysed by mannose-1-phosphate guanylyltransferase: GMPPB (29925), GMPPA (29926).
* N-Glycoloyl-neuraminate <=> CMP-N-glycoloylneuraminate. CTP + N-Glycoloyl-neuraminate <=> Diphosphate + CMP-N-glycoloylneuraminate (R04215, EC 2.7.7.43). Catalysed by N-acylneuraminate cytidylyltransferase: CMAS.
* Ferricytochrome b5 => Ferrocytochrome b5. NADH + 2 Ferricytochrome b5 <=> NAD+ + 2 Ferrocytochrome b5 + H+ (R00100, EC 1.6.2.2). Catalysed by cytochrome-b5 reductase: RIPPLY2-CYB5R4 (123956252), CYB5R3 (1727), CYB5R4 (51167), CYB5R2 (51700), CYB5R1 (51706), CYB5R5 (606495).
* N-Acetylneuraminate => N-Acetyl-D-mannosamine. N-Acetylneuraminate <=> N-Acetyl-D-mannosamine + Pyruvate (R01811, EC 4.1.3.3). Catalysed by N-acetylneuraminate lyase: NPL (80896).
* D-Glucose 1-phosphate <=> UDP-glucose. UTP + D-Glucose 1-phosphate <=> Diphosphate + UDP-glucose (R00289, EC 2.7.7.9). Catalysed by UTP--glucose-1-phosphate uridylyltransferase: UGP2 (7360).
* N-Acetyl-alpha-D-glucosamine 1-phosphate => UDP-N-acetyl-alpha-D-glucosamine. UTP + N-Acetyl-alpha-D-glucosamine 1-phosphate <=> Diphosphate + UDP-N-acetyl-alpha-D-glucosamine (R00416, EC 2.7.7.23). Catalysed by UDP-N-acetylglucosamine/UDP-N-acetylgalactosamine diphosphorylase: UAP1 (6675), UAP1L1 (91373).

[Compounds on the reference map, across all species]
UDP-glucose; UDP-N-acetyl-alpha-D-glucosamine; GDP-mannose; D-Glucose 1-phosphate; CMP-N-acetylneuraminate; UDP-glucuronate; D-Ribulose 5-phosphate; UDP-N-acetyl-D-galactosamine; N-Acetylneuraminate; D-Mannose 6-phosphate; GDP-L-fucose; CDP-glucose; D-Mannose 1-phosphate; N-Acetyl-D-mannosamine; dTDP-4-dehydro-beta-L-rhamnose; dTDP-glucose; Ferricytochrome b5; Ferrocytochrome b5; D-Arabinose 5-phosphate; UDP-N-acetyl-D-mannosamine; 3-Deoxy-D-manno-octulosonate; CDP-4-dehydro-6-deoxy-D-glucose; GDP-4-dehydro-6-deoxy-D-mannose; CDP-abequose; UDP-L-rhamnose; UDP-L-iduronate; GDP-6-deoxy-D-talose; GDP-6-deoxy-D-mannose; dTDP-6-deoxy-beta-L-talose; dTDP-L-rhamnose; N-Glycoloyl-neuraminate; CDP-3,6-dideoxy-D-glucose; CDP-3,6-dideoxy-D-mannose; CMP-N-glycoloylneuraminate; UDP-4-dehydro-6-deoxy-D-glucose; CMP-3-deoxy-D-manno-octulosonate; N-Acetyl-D-mannosamine 6-phosphate; dTDP-4-amino-4,6-dideoxy-D-glucose; CDP-4-dehydro-3,6-dideoxy-D-glucose; dTDP-4-amino-4,6-dideoxy-D-galactose; 3-Deoxy-D-manno-octulosonate 8-phosphate; N-Acetyl-alpha-D-glucosamine 1-phosphate; UDP-N-acetyl-2-amino-2-deoxy-D-glucuronate; UDP-2-acetamido-4-dehydro-2,6-dideoxyglucose; UDP-2-acetamido-4-amino-2,4,6-trideoxy-alpha-D-glucose; Sedoheptulose 7-phosphate; dTDP-4-acetamido-4,6-dideoxy-D-glucose; UDP-N-acetyl-D-mannosaminouronate; N-Acetylneuraminate 9-phosphate; ADP-D-glycero-beta-D-manno-heptose; ADP-L-glycero-beta-D-manno-heptose; dTDP-D-fucose; D-glycero-beta-D-manno-Heptose 7-phosphate; D-glycero-beta-D-manno-Heptose 1-phosphate; D-glycero-beta-D-manno-Heptose 1,7-bisphosphate; dTDP-4-oxo-6-deoxy-D-glucose; dTDP-3-oxo-6-deoxy-D-glucose; dTDP-3-amino-3,6-dideoxy-D-glucose; UDP-N-acetyl-D-galactosaminuronic acid; UDP-L-Ara4N; UDP-L-Ara4FN; UDP-L-Ara4O; Undecaprenyl phosphate alpha-L-Ara4FN; Undecaprenyl phosphate alpha-L-Ara4N; CDP-4-dehydro-3,6-dideoxy-D-glucose epimer; CDP-ascarylose; UDP-4-keto-rhamnose; UDP-2,3-diacetamido-2,3-dideoxy-alpha-D-glucuronate; UDP-2,3-diacetamido-2,3-dideoxy-alpha-D-mannuronate; UDP-2-acetamido-2,6-dideoxy-beta-L-arabino-hexos-4-ulose; D-glycero-alpha-D-manno-Heptose 7-phosphate; D-glycero-alpha-D-manno-Heptose 1,7-bisphosphate; D-glycero-alpha-D-manno-Heptose 1-phosphate; GDP-D-glycero-alpha-D-manno-heptose; dTDP-3-amino-3,6-dideoxy-alpha-D-galactopyranose; dTDP-3-dehydro-6-deoxy-alpha-D-galactopyranose; UDP-4-amino-4,6-dideoxy-N-acetyl-beta-L-altrosamine; UDP-2,4-bis(acetamido)-2,4,6-trideoxy-beta-L-altropyranose; 2,4-Bis(acetamido)-2,4,6-trideoxy-beta-L-altropyranose; Pseudaminic acid; CMP-pseudaminic acid; dTDP-3-acetamido-3,6-dideoxy-alpha-D-galactopyranose; UDP-N,N'-diacetylbacillosamine; UDP-2-acetamido-3-amino-2,3-dideoxy-alpha-D-glucuronate; UDP-2-acetamido-2-deoxy-alpha-D-ribo-hex-3-uluronate; dTDP-4-acetamido-4,6-dideoxy-alpha-D-galactose; N,N'-Diacetyllegionaminate; CMP-N,N'-diacetyllegionaminate; 2,4-Diacetamido-2,4,6-trideoxy-D-mannopyranose; GDP-4-dehydro-3,6-dideoxy-alpha-D-mannose; GDP-beta-L-colitose; GDP-4-amino-4,6-dideoxy-alpha-D-mannose; GDP-4-acetamido-4,6-dideoxy-alpha-D-mannose; dTDP-alpha-D-fucofuranose; UDP-2-acetamido-2,6-dideoxy-beta-L-talose; UDP-2-acetamido-2,6-dideoxy-beta-L-lyxo-4-hexulose; UDP-N-acetyl-beta-L-fucosamine; 3-Deoxy-D-glycero-D-galacto-non-2-ulopyranosonate; 3-Deoxy-D-glycero-D-galacto-non-2-ulopyranosonate 9-phosphate; CMP-3-deoxy-D-glycero-D-galacto-non-2-ulopyranosonate; UDP-2-acetamido-2-deoxy-alpha-D-galacturonamide; UDP-2,3-dideoxy-2-acetamido-3-acetamidino-alpha-D-mannuronic acid; UDP-2-acetamido-4-(D-alanylamino)-2,4,6-trideoxy-alpha-D-glucopyranose; UDP-2-acetamido-4-(D-alanylamino)-2,4,6-trideoxy-alpha-D-mannopyranose; 2-Acetamido-4-(D-alanylamino)-2,4,6-trideoxy-D-mannopyranose; 5-N-Acetyl-7-N-(D-alanyl)-legionaminic acid; CMP-5-N-acetyl-7-N-(D-alanyl)-legionaminic acid; UDP-2,4-diacetamido-2,4,6-trideoxy-beta-L-idose; UDP-2,4-diacetamido-2,4,6-trideoxy-beta-L-gulose; 2,4-Diacetamido-2,4,6-trideoxy-beta-L-gulose; 5,7-Diacetamido-3,5,7,9-tetradeoxy-L-glycero-D-galacto-non-2-ulosonic acid; CMP-5,7-diacetamido-3,5,7,9-tetradeoxy-L-glycero-D-galacto-non-2-ulosonic acid; dTDP-3-acetamido-3,6-dideoxy-alpha-D-glucose; UDP-2-acetamido-2,6-dideoxy-alpha-D-galactose; UDP-2-acetamido-2,6-dideoxy-alpha-D-glucose; UDP-2,6-dideoxy-2-acetamidino-beta-L-galactose; UDP-4-amino-4,6-dideoxy-N-acetyl-beta-L-idosamine; GDP-N-formyl-alpha-D-perosamine; UDP-2-acetamido-4-amino-2,4,6-trideoxy-D-galactose; UDP-2-acetamido-2-deoxy-L-altruronic acid; UDP-N-acetyl-alpha-D-xylosamine; UDP-yelosamine

[Modules complete in this genome]
* CMP-Neu5Ac/Neu5Gc biosynthesis, animals, UDP-GlcNAc => CMP-Neu5Ac => CMP-Neu5Gc (M00955)
* GDP-L-Fuc biosynthesis, GDP-Man => GDP-L-Fuc (M01016)

[Related pathways]
* Pentose phosphate pathway; Fructose and mannose metabolism; Amino sugar and nucleotide sugar metabolism

[References]
* Samuel G and Reeves P. Biosynthesis of O-antigens: genes and pathways involved in nucleotide sugar precursor synthesis and O-antigen assembly. Carbohydr Res 338:2503-19 (2003) doi:10.1016/j.carres.2003.07.009
* Burrows LL et al. Molecular characterization of the Pseudomonas aeruginosa serotype O5 (PAO1) B-band lipopolysaccharide gene cluster. Mol Microbiol 22:481-95 (1996) PMID:8939432
* Belanger M et al. Functional analysis of genes responsible for the synthesis of the B-band O antigen of Pseudomonas aeruginosa serotype O6 lipopolysaccharide. Microbiology 145 ( Pt 12):3505-21 (1999) doi:10.1099/00221287-145-12-3505
* Dean CR and Goldberg JB. The wbpM gene in Pseudomonas aeruginosa serogroup O17 resides on a cryptic copy of the serogroup O11 O antigen gene locus. FEMS Microbiol Lett 187:59-63 (2000) doi:10.1111/j.1574-6968.2000.tb09137.x
* Feng L et al. Structural and genetic characterization of enterohemorrhagic Escherichia coli O145 O antigen and development of an O145 serogroup-specific PCR assay. J Bacteriol 187:758-64 (2005) doi:10.1128/JB.187.2.758-764.2005
* Westman EL et al. Biosynthesis of a rare di-N-acetylated sugar in the lipopolysaccharides of both Pseudomonas aeruginosa and Bordetella pertussis occurs via an identical scheme despite different gene clusters. J Bacteriol 190:6060-9 (2008) doi:10.1128/JB.00579-08
* King JD et al. Review: Lipopolysaccharide biosynthesis in Pseudomonas aeruginosa. Innate Immun 15:261-312 (2009) doi:10.1177/1753425909106436
* Perepelov AV et al. Structure of the O-antigen and characterization of the O-antigen gene cluster of Escherichia coli O108 containing 5,7-diacetamido-3,5,7,9-tetradeoxy-L-glycero-D-galacto-non-2-ulosonic (8-epilegionaminic) acid. Biochemistry (Mosc) 75:19-24 (2010) doi:10.1134/s0006297910010037
* Hwang S et al. The Biosynthesis of UDP-D-QuiNAc in Bacillus cereus ATCC 14579. PLoS One 10:e0133790 (2015) doi:10.1371/journal.pone.0133790
* McDonald ND et al. Structural and functional characterization of a modified legionaminic acid involved in glycosylation of a bacterial lipopolysaccharide. J Biol Chem 293:19113-19126 (2018) doi:10.1074/jbc.RA118.004966
